EC 5.1.1.3: glutamate racemase (BRENDA) (part 4 of 7)
Reaction: L-glutamate = D-glutamate

IC50 (continued):
- 0.0015 mM for 4-amino-2-(butylsulfanyl)-8-(3,4-dichlorobenzyl)-5,8-dihydropteridine-6,7-dione; Staphylococcus aureus [Breault 2008]
- 0.0017 mM for N,8-dimethyl-5-phenyl-3-(thiophen-2-yl)-3H-pyrido[2,3-e][1,4]diazepin-2-amine; Helicobacter pylori [Geng 2009]
- 0.00182 mM for 1-(3-(benzo[d]oxazol-2-yl)phenyl)-3-(4-fluorophenyl)urea (pH 8.0, 37°C, recombinant enzyme); Mycobacterium tuberculosis [Malapati 2018]
- 0.0019 mM for 4-amino-8-benzyl-2-(cyclopentylsulfanyl)-5,8-dihydropteridine-6,7-dione; Enterococcus faecalis [Breault 2008]
- 0.002 mM for 2-butoxy-9-(3-chloro-2,6-difluorobenzyl)-N-(pyridin-3-ylmethyl)-9H-purin-6-amine; Enterococcus faecalis [Geng 2008]
- 0.002 mM for 5-(furan-2-yl)-N-methyl-3-(thiophen-2-yl)-3H-pyrido[2,3-e][1,4]diazepin-2-amine; Helicobacter pylori [Geng 2009]
- 0.0022 mM for 2-(butylsulfanyl)-9-(3-chloro-2,6-difluorobenzyl)-9H-purin-6-amine; Enterococcus faecalis [Geng 2008]
- 0.0022 mM for N-methyl-5-phenyl-3-(thiophen-2-yl)-3H-pyrido[2,3-e][1,4]diazepin-2-amine; Helicobacter pylori [Geng 2009]
- 0.0024 mM for 4-amino-8-benzyl-2-(butylsulfanyl)-5,8-dihydropteridine-6,7-dione; Enterococcus faecalis [Breault 2008]
- 0.0025 mM for 2-(butylsulfanyl)-9-(2-methoxy-5-nitrobenzyl)-9H-purin-6-amine; Enterococcus faecium [Geng 2008]
- 0.0026 mM for 2-(butylsulfanyl)-9-(3-chloro-2,6-difluorobenzyl)-9H-purin-6-amine; Enterococcus faecium [Geng 2008]
- 0.0027 mM for 2-butoxy-9-(3-chloro-2,6-difluorobenzyl)-N-(pyridin-3-ylmethyl)-9H-purin-6-amine; Enterococcus faecium [Geng 2008]
- 0.0028 mM for 3-(3-chlorothiophen-2-yl)-5-(furan-2-yl)-N-methyl-3H-pyrido[2,3-e][1,4]diazepin-2-amine; Helicobacter pylori [Geng 2009]
- 0.0031 mM for 4-amino-2-(butylsulfanyl)-8-(2,6-difluorobenzyl)-5,8-dihydropteridine-6,7-dione; Staphylococcus aureus [Breault 2008]
- 0.0035 mM for 4-amino-2-(butylsulfanyl)-8-(4-fluorobenzyl)-5,8-dihydropteridine-6,7-dione; Enterococcus faecalis [Breault 2008]
- 0.0038 mM for 2-(butylsulfanyl)-8-(4-fluorobenzyl)-4-(methylamino)-5,8-dihydropteridine-6,7-dione; Staphylococcus aureus [Breault 2008]
- 0.0043 mM for 9-(2,6-difluoro-3-methylbenzyl)-2-[(1,1,1,2,2-pentafluoropentan-3-yl)oxy]-9H-purin-6-amine; Enterococcus faecalis [Geng 2008]
- 0.0044 mM for 1-(3-(benzo[d]oxazol-2-yl)phenyl)-3-(4-nitrophenyl)thiourea (pH 8.0, 37°C, recombinant enzyme); Mycobacterium tuberculosis [Malapati 2018]
- 0.0044 mM for 9-(2,6-difluoro-3-methylbenzyl)-2-[(1,1,1,2,2-pentafluoropentan-3-yl)oxy]-9H-purin-6-amine; Enterococcus faecium [Geng 2008]
- 0.0044 mM for exiguaquinol (substrate D-serine-O-sulfate); Helicobacter pylori [de Almeida Leone 2008]
- 0.00625 mM for N-benzyl-N'-[3-(5-methyl-1,3-benzoxazol-2-yl)phenyl]urea (pH 8.0, 37°C, recombinant enzyme); Mycobacterium tuberculosis [Malapati 2018]
- 0.0064 mM for 4-amino-8-benzyl-2-(butylsulfanyl)-5,8-dihydropteridine-6,7-dione; Staphylococcus aureus [Breault 2008]
- 0.0068 mM for 1-(3-(5-methylbenzo[d]oxazol-2-yl)phenyl)-3-(4-nitrophenyl)thiourea (pH 8.0, 37°C, recombinant enzyme); Mycobacterium tuberculosis [Malapati 2018]
- 0.007 mM for 2-(butylsulfanyl)-9-(4-nitrophenyl)-9H-purin-6-amine; Enterococcus faecalis [Breault 2008]
- 0.007 mM for 3-(5-methylbenzo[d]oxazol-2-yl)aniline (pH 8.0, 37°C, recombinant enzyme); Mycobacterium tuberculosis [Malapati 2018]
- 0.00712 mM for 1-(3-(benzo[d]oxazol-2-yl)phenyl)-3-isopropylurea (pH 8.0, 37°C, recombinant enzyme); Mycobacterium tuberculosis [Malapati 2018]
- 0.0076 mM for 4-amino-8-benzyl-2-(benzylsulfanyl)-5,8-dihydropteridine-6,7-dione; Staphylococcus aureus [Breault 2008]
- 0.00835 mM for 1-(3-(benzo[d]oxazol-2-yl)phenyl)-3-(p-tolyl)urea (pH 8.0, 37°C, recombinant enzyme); Mycobacterium tuberculosis [Malapati 2018]
- 0.0085 mM for 1-(4-fluorophenyl)-3-(3-(5-methylbenzo[d]oxazol-2-yl)phenyl)urea (pH 8.0, 37°C, recombinant enzyme); Mycobacterium tuberculosis [Malapati 2018]
- 0.0088 mM for 1-(3-(5-methylbenzo[d]oxazol-2-yl)phenyl)-3-phenylthiourea (pH 8.0, 37°C, recombinant enzyme); Mycobacterium tuberculosis [Malapati 2018]
- 0.01 mM for tris(2,4-bis(trichloromethyl)-1,3,5-triazapentadienate)-Mn(III) complex (recombinant enzyme, pH 8.0, 37°C); Burkholderia cenocepacia [Israyilova 2016]
- 0.0115 mM for 1-(3-(benzo[d]oxazol-2-yl)phenyl)-3-(4-chlorophenyl)urea (pH 8.0, 37°C, recombinant enzyme); Mycobacterium tuberculosis [Malapati 2018]
- 0.018 mM for 2-(butylsulfanyl)-9-(4-nitrophenyl)-9H-purin-6-amine; Enterococcus faecium [Breault 2008]
- 0.021 mM for 4-amino-8-benzyl-2-(benzylsulfanyl)-5,8-dihydropteridine-6,7-dione; Enterococcus faecalis [Breault 2008]
- 0.0228 mM for 1-(4-fluorophenyl)-3-(3-(5-methylbenzo[d]oxazol-2-yl)phenyl)thiourea (pH 8.0, 37°C, recombinant enzyme); Mycobacterium tuberculosis [Malapati 2018]
- 0.025 mM for 1-(3-(5-methylbenzo[d]oxazol-2-yl)phenyl)-3-(p-tolyl)thiourea (above, pH 8.0, 37°C, recombinant enzyme); Mycobacterium tuberculosis [Malapati 2018]
- 0.025 mM for 1-(3-(5-methylbenzo[d]oxazol-2-yl)phenyl)-3-phenylurea (above, pH 8.0, 37°C, recombinant enzyme); Mycobacterium tuberculosis [Malapati 2018]
- 0.025 mM for 1-(3-(benzo[d]oxazol-2-yl)phenyl)-3-(4-chlorophenyl)thiourea (above, pH 8.0, 37°C, recombinant enzyme); Mycobacterium tuberculosis [Malapati 2018]
- 0.025 mM for 1-(3-(benzo[d]oxazol-2-yl)phenyl)-3-(4-methoxyphenyl)urea (above, pH 8.0, 37°C, recombinant enzyme); Mycobacterium tuberculosis [Malapati 2018]
- 0.025 mM for 1-(3-(benzo[d]oxazol-2-yl)phenyl)-3-(4-nitrophenyl)urea (above, pH 8.0, 37°C, recombinant enzyme); Mycobacterium tuberculosis [Malapati 2018]
- 0.025 mM for 1-(3-(benzo[d]oxazol-2-yl)phenyl)-3-(p-tolyl)thiourea (above, pH 8.0, 37°C, recombinant enzyme); Mycobacterium tuberculosis [Malapati 2018]
- 0.025 mM for 1-(3-(benzo[d]oxazol-2-yl)phenyl)-3-benzylurea (above, pH 8.0, 37°C, recombinant enzyme); Mycobacterium tuberculosis [Malapati 2018]
- 0.025 mM for 1-(3-(benzo[d]oxazol-2-yl)phenyl)-3-phenylthiourea (above, pH 8.0, 37°C, recombinant enzyme); Mycobacterium tuberculosis [Malapati 2018]
- 0.025 mM for 1-(3-(benzo[d]oxazol-2-yl)phenyl)-3-phenylurea (above, pH 8.0, 37°C, recombinant enzyme); Mycobacterium tuberculosis [Malapati 2018]
- 0.025 mM for 1-(4-chlorophenyl)-3-(3-(5-methylbenzo[d]oxazol-2-yl)phenyl)thiourea (above, pH 8.0, 37°C, recombinant enzyme); Mycobacterium tuberculosis [Malapati 2018]
- 0.025 mM for 1-(4-chlorophenyl)-3-(3-(5-methylbenzo[d]oxazol-2-yl)phenyl)urea (above, pH 8.0, 37°C, recombinant enzyme); Mycobacterium tuberculosis [Malapati 2018]
- 0.025 mM for 1-(4-methoxyphenyl)-3-(3-(5-methylbenzo[d]oxazol-2-yl)phenyl)urea (above, pH 8.0, 37°C, recombinant enzyme); Mycobacterium tuberculosis [Malapati 2018]
- 0.025 mM for 1-benzyl-3-(3-(5-methylbenzo[d]oxazol-2-yl)phenyl)thiourea (above, pH 8.0, 37°C, recombinant enzyme); Mycobacterium tuberculosis [Malapati 2018]
- 0.025 mM for 3-(benzo[d]oxazol-2-yl)aniline (above, pH 8.0, 37°C, recombinant enzyme); Mycobacterium tuberculosis [Malapati 2018]
- 0.0353 mM for bis(2,4-bis (trichloromethyl)-1,3,5-triazapentadienato)-Zn(II) complex (recombinant enzyme, pH 8.0, 37°C); Burkholderia cenocepacia [Israyilova 2016]
- 0.052 mM for 4-amino-8-benzyl-2-(cyclopentylsulfanyl)-5,8-dihydropteridine-6,7-dione; Staphylococcus aureus [Breault 2008]
- 0.15 mM for dipicolinic acid (recombinant enzyme, pH 8.0, 37°C); Burkholderia cenocepacia [Israyilova 2016]
- 0.361 mM for exiguaquinol (substrate D-glutamate); Helicobacter pylori [de Almeida Leone 2008]
- 0.4 mM for 2-(butylsulfanyl)-9-(4-nitrophenyl)-9H-purin-6-amine; Staphylococcus aureus [Breault 2008]
- 0.4 mM for pyrazolopyrimidinedione analogue (value above 0.4, a pyrazolopyrimidinedione analogue (compound A) identified by a high-throughput screen demonstrates inhibition with excellent selectivity for MurI of Helicobacter pylori but not for MurI of Escherichia coli); Escherichia coli [Lundqvist 2007]
- 0.4 mM for pyrazolopyrimidinedione analogue (value above 0.4, a pyrazolopyrimidinedione analogue (compound A) identified by a high-throughput screen demonstrates inhibition with excellent selectivity for MurI of Helicobacter pylori but not for MurI of Staphylococcus aureus); Staphylococcus aureus [Lundqvist 2007]
- 105 mM for 2-amino-4-phosphonobutanoic acid (pH and temperature not specified in the publication); Enterococcus faecalis [Pal 2014]
- 2.9 mM for 3-sulfobenzoic acid (structural analogue of dipicolinate dianion); Bacillus subtilis [Spies 2009]
- 21.2 mM for 1,1-dioxo-tetrahydrothiopyran-4-one (pH and temperature not specified in the publication); Enterococcus faecalis [Pal 2014]
- 215 mM for (R,S)-4-amino-4-carboxy-1,1-dioxotetrahydro-thiopyran (pH and temperature not specified in the publication); Enterococcus faecalis [Pal 2014]
- 24.1 mM for (R,S)-1-hydroxy-1-oxo-4-amino-4-carboxyphosphorinane (pH and temperature not specified in the publication); Enterococcus faecalis [Pal 2014]
- 47.7 mM for 1-hydroxyphosphinan-4-one 1-oxide (pH and temperature not specified in the publication); Enterococcus faecalis [Pal 2014]
- 60.4 mM for bis(2-carboxyethyl)-phosphinic acid (pH and temperature not specified in the publication); Enterococcus faecalis [Pal 2014]

KM:
- Michaelis-Menten steady-state kinetics; Wolbachia pipientis, Thermotoga maritima [Ferla 2017]
- mutant V149A has a Km value for L-glutamate similar to that of RacE2 (4.6 mM versus 3.7 mM). In the reverse reaction, the Km of V149A for D-glutamate is the same as that of RacE2 (0.2 mM); Bacillus anthracis [May 2007]
- recombinant enzyme, steady state kinetic analysis; Burkholderia cenocepacia [Israyilova 2016]
- 0.014 mM for D-glutamate; Staphylococcus aureus [Lundqvist 2007]
- 0.063 mM for D-glutamate; Helicobacter pylori [Lundqvist 2007]
- 0.07 mM for D-glutamate (recombinant wild type enzyme, reactions are conducted at 25°C in the assay mixture that contains 5 mM NAD+, 2.5 mM ADP, 50 mM CHES buffer (pH 9.2), 0.65 mM iodonitrotetrazolium chloride, 37.5 units/ml L-glutamate dehydrogenase, 2 units/mL diaphorase, and 0.05 mM D-glutamate); Bacillus anthracis [Mehboob 2009]
- 0.1 mM for D-glutamate (mutant Q86A, reactions are conducted at 25°C in the assay mixture that contains 5 mM NAD+, 2.5 mM ADP, 50 mM CHES buffer (pH 9.2), 0.65 mM iodonitrotetrazolium chloride, 37.5 units/ml L-glutamate dehydrogenase, 2 units/ml diaphorase, and 0.05 mM D-glutamate); Bacillus anthracis [Mehboob 2009]
- 0.13 mM for D-glutamate (mutant Y221A, reactions are conducted at 25°C in the assay mixture that contains 5 mM NAD+, 2.5 mM ADP, 50 mM CHES buffer (pH 9.2), 0.65 mM iodonitrotetrazolium chloride, 37.5 units/ml L-glutamate dehydrogenase, 2 units/ml diaphorase, and 0.05 mM D-glutamate); Bacillus anthracis [Mehboob 2009]
- 0.14 mM for D-glutamate (mutant R25A, reactions are conducted at 25°C in the assay mixture that contains 5 mM NAD+, 2.5 mM ADP, 50 mM CHES buffer (pH 9.2), 0.65 mM iodonitrotetrazolium chloride, 37.5 units/ml L-glutamate dehydrogenase, 2 units/ml diaphorase, and 0.05 mM D-glutamate); Bacillus anthracis [Mehboob 2009]
- 0.16 mM for D-glutamate (mutant R214A/K106A, reactions are conducted at 25°C in the assay mixture that contains 5 mM NAD+, 2.5 mM ADP, 50 mM CHES buffer (pH 9.2), 0.65 mM iodonitrotetrazolium chloride, 37.5 units/ml L-glutamate dehydrogenase, 2 units/ml diaphorase, and 0.05 mM D-glutamate); Bacillus anthracis [Mehboob 2009]
- 0.17 mM for D-glutamate (mutant P99A, reactions are conducted at 25°C in the assay mixture that contains 5 mM NAD+, 2.5 mM ADP, 50 mM CHES buffer (pH 9.2), 0.65 mM iodonitrotetrazolium chloride, 37.5 units/ml L-glutamate dehydrogenase, 2 units/ml diaphorase, and 0.05 mM D-glutamate); Bacillus anthracis [Mehboob 2009]
- 0.2 mM for D-glutamate; Bacillus anthracis [May 2007]
- 0.21 mM for D-glutamate; Aquifex pyrophilus [Okrasa 2008]
- 0.24 mM for D-glutamate; Enterococcus faecium [Lundqvist 2007]
- 0.24 mM for L-Glu; Limosilactobacillus fermentum [Gallo 1993a]
- 0.25 mM for D-glutamate; Enterococcus faecalis [Lundqvist 2007]
- 0.25 mM for D-glutamate (mutant K29A, reactions are conducted at 25°C in the assay mixture that contains 5 mM NAD+, 2.5 mM ADP, 50 mM CHES buffer (pH 9.2), 0.65 mM iodonitrotetrazolium chloride, 37.5 units/ml L-glutamate dehydrogenase, 2 units/ml diaphorase, and 0.05 mM D-glutamate); Bacillus anthracis [Mehboob 2009]
- 0.25 mM for D-glutamate (wild type enzyme, at 25 °C in 50 mM Tris-HCl (pH 8.0), 5 mM NAD+, 0.5 mM iodonitrotetrazolium chloride, 2.5 mM ADP, 20 units of L-glutamate dehydrogenase, 2 units of diaphorase and D-glutamate); Bacillus subtilis [Spies 2009]
- 0.25 mM for L-glutamate (wild-type enzyme, pH and temperature not specified in the publication); Bacillus subtilis [Dean 2015]
- 0.26 mM for D-glutamate (pH 8, 30°C, wild-type enzyme); Limosilactobacillus fermentum [Glavas 2001]
- 0.26 mM for L-glutamate (recombinant His-tagged enzyme, pH 8.0, 37°C, bicine buffer); Thermotoga maritima [Ferla 2017]
- 0.275 mM for D-glutamate (deletion mutant A75T); Helicobacter pylori [Lundqvist 2007]
- 0.282 mM for D-glutamate (deletion mutant E151T); Helicobacter pylori [Lundqvist 2007]
- 0.3 mM for D-glutamate (mutant R214A, reactions are conducted at 25°C in the assay mixture that contains 5 mM NAD+, 2.5 mM ADP, 50 mM CHES buffer (pH 9.2), 0.65 mM iodonitrotetrazolium chloride, 37.5 units/ml L-glutamate dehydrogenase, 2 units/ml diaphorase, and 0.05 mM D-glutamate); Bacillus anthracis [Mehboob 2009]
- 0.33 mM for D-Glu; Limosilactobacillus fermentum [Gallo 1993a]
- 0.33 mM for L-glutamate (pH 8, 30°C, wild-type enzyme); Limosilactobacillus fermentum [Glavas 2001]
- 0.35 mM for D-glutamate (pH 8.5, mutant enzyme D7S); Aquifex pyrophilus [Hwang 1999]
- 0.42 mM for D-glutamate (mutant K106A, reactions are conducted at 25°C in the assay mixture that contains 5 mM NAD+, 2.5 mM ADP, 50 mM CHES buffer (pH 9.2), 0.65 mM iodonitrotetrazolium chloride, 37.5 units/ml L-glutamate dehydrogenase, 2 units/ml diaphorase, and 0.05 mM D-glutamate); Bacillus anthracis [Mehboob 2009]
- 0.55 mM for D-glutamate (pH 8.5, wild-type enzyme); Aquifex pyrophilus [Hwang 1999]
- 0.74 mM for L-glutamate (demonstrates a high degree of asymmetry in substrate processing with the Michaelis constant for D-glutamate approximately tenfold lower than for L-glutamate); Helicobacter pylori [Lundqvist 2007]
- 0.77 mM for D-glutamate; Bacillus anthracis [Dodd 2007]
- 0.8 mM for L-glutamate (recombinant His-tagged enzyme, pH 8.0, 37°C); Wolbachia pipientis [Ferla 2017]
- 0.84 mM for L-glutamate (pH 7.5, 37°C); Lactiplantibacillus plantarum [Boehmer 2013]
- 0.9 mM for D-glutamate; Bacillus anthracis [May 2007]
- 0.9 mM for L-glutamate (His-tagged recombinant FnGR, in potassium phosphate buffer (10 mM, pH 8.0)); Fusobacterium nucleatum subsp. nucleatum [Potrykus 2009]
- 1 mM for D-glutamate; Bacillus anthracis [Dodd 2007]
- 1.04 mM for L-glutamate (recombinant FnGR, in potassium phosphate buffer (10 mM, pH 8.0)); Fusobacterium nucleatum subsp. nucleatum [Potrykus 2009]
- 1.1 mM for L-glutamate; Enterococcus faecium [Lundqvist 2007]
- 1.1 mM for L-glutamate (pH 8, 30°C, mutant enzyme H186N); Limosilactobacillus fermentum [Glavas 2001]
- 1.2 mM for D-glutamate (pH 8, 30°C, mutant enzyme D10N); Limosilactobacillus fermentum [Glavas 2001]
- 1.2 mM for L-glutamate; Escherichia coli, Enterococcus faecalis [Lundqvist 2007]
- 1.3 mM for L-glutamate (pH 8, 30°C, mutant enzyme D10N); Limosilactobacillus fermentum [Glavas 2001]
- 1.4 mM for L-glutamate (recombinant His-tagged enzyme, pH 8.0, 70°C, bicine buffer); Thermotoga maritima [Ferla 2017]
- 1.5 mM for D-glutamate (His-tagged recombinant FnGR, in potassium phosphate buffer (10 mM, pH 8.0)); Fusobacterium nucleatum subsp. nucleatum [Potrykus 2009]
- 1.5 mM for D-glutamate (pH 7.6, 37°C); Mycobacterium tuberculosis [Prosser 2016]
- 1.64 mM for D-glutamate (pH 7.5, 37°C); Lactiplantibacillus plantarum [Boehmer 2013]
- 1.7 mM for D-glutamate (His-tagged recombinant BsGR, in potassium phosphate buffer (10 mM, pH 8.0)); Bacillus subtilis [Potrykus 2009]
- 1.7 mM for D-glutamate (recombinant FnGR, in potassium phosphate buffer (10 mM, pH 8.0)); Fusobacterium nucleatum subsp. nucleatum [Potrykus 2009]
- 10 mM for D-glutamate (His-tagged recombinant BsGR mutant V149A, in potassium phosphate buffer (10 mM, pH 8.0)); Bacillus subtilis [Potrykus 2009]
- 10 mM for D-Homocysteinesulfinate (pH 8.0, 37°C); Bacillus subtilis [Ashiuchi 1998]
- 10 mM for L-Glu; Pediococcus pentosaceus [Nakajima 1988]
- 10.1 mM for L-glutamate (mutant R214A, in 10 mM potassium phosphate (pH 8.2) and 0.2 mM dithiothreitol); Bacillus anthracis [Mehboob 2009]
- 10.8 mM for L-glutamate (mutant K106A, in 10 mM potassium phosphate (pH 8.2) and 0.2 mM dithiothreitol); Bacillus anthracis [Mehboob 2009]
- 11 mM for L-glutamate (mutant R214A/K106A, in 10 mM potassium phosphate (pH 8.2) and 0.2 mM dithiothreitol); Bacillus anthracis [Mehboob 2009]
- 11 mM for L-glutamate (pH 8.5, mutant enzyme D7S); Aquifex pyrophilus [Hwang 1999]
- 126 mM for D-glutamate; Streptococcus pyogenes [Kim 2007]
- 13.89 mM for D-glutamate (recombinant enzyme, pH 8.0, 37°C); Burkholderia cenocepacia [Israyilova 2016]
- 14 mM for D-Glu; Pediococcus pentosaceus [Nakajima 1988]
- 14 mM for L-glutamate; Bacillus anthracis [Dodd 2007]
- 14 mM for L-glutamate (His-tagged recombinant BsGR, in potassium phosphate buffer (10 mM, pH 8.0)); Bacillus subtilis [Potrykus 2009]
- 14 mM for L-glutamate (wild type enzyme, 50 mM boric acid, 100 mM KCl, 0.2 mM dithiothreitol, pH 8.0 at 25°C in the presence of 0.22 microM glutamate racemase); Bacillus subtilis [Spies 2009]
- 15 mM for D-Glu; Pediococcus pentosaceus [Soda 1991, Nakajima 1986]
- 18.9 mM for D-Glu (without activator); Escherichia coli [Ho 1995]
- 2.1 mM for D-glutamate; Escherichia coli [Lundqvist 2007]
- 2.5 mM for D-glutamate (pH 8.0, 37°C); Bacillus subtilis [Ashiuchi 1998]
- 200 mM for L-Homocysteinesulfinate (pH 8.0, 37°C); Bacillus subtilis [Ashiuchi 1998]
- 26 mM for L-2-aminoadipic acid (His-tagged recombinant FnGR, in potassium phosphate buffer (10 mM, pH 8.0)); Fusobacterium nucleatum subsp. nucleatum [Potrykus 2009]
- 3 mM for D-glutamate (pH 8.5, mutant enzyme E147N); Aquifex pyrophilus [Hwang 1999]
- 3.2 mM for L-glutamate (pH 8.5, mutant enzyme E147N); Aquifex pyrophilus [Hwang 1999]
- 3.3 mM for L-glutamate (pH 8.5, wild-type enzyme); Aquifex pyrophilus [Hwang 1999]
- 3.5 mM for D-glutamate (pH 8, 30°C, mutant enzyme H152Q); Limosilactobacillus fermentum [Glavas 2001]
- 3.6 mM for D-Glu; Lactiplantibacillus plantarum [Glaser 1960, Glaser 1970]
- 3.7 mM for L-glutamate; Bacillus anthracis [May 2007]
- 3.74 mM for L-glutamate; Streptococcus pyogenes [Kim 2007]
- 35 mM for L-glutamate (pH 8, 30°C, mutant enzyme D36N); Limosilactobacillus fermentum [Glavas 2001]
- 37 mM for L-glutamate (pH 7.6, 37°C); Mycobacterium tuberculosis [Prosser 2016]
- 38 mM for L-glutamate; Bacillus anthracis [Dodd 2007]
- 4.1 mM for L-glutamate (mutant P99A, in 10 mM potassium phosphate (pH 8.2) and 0.2 mM dithiothreitol); Bacillus anthracis [Mehboob 2009]
- 4.2 mM for D-Glu (in presence of 0.0065 mM of the activator UDP-N-acetylmuramyl-L-Ala); Escherichia coli [Ho 1995]
- 4.5 mM for D-glutamate (pH 8, 30°C, mutant enzyme H186N); Limosilactobacillus fermentum [Glavas 2001]
- 4.6 mM for L-glutamate; Staphylococcus aureus [Lundqvist 2007]
- 41 mM for D-glutamate (pH 8, 30°C, mutant enzyme D36N); Limosilactobacillus fermentum [Glavas 2001]
- 47 mM for L-glutamate (His-tagged recombinant BsGR mutant V149A, in potassium phosphate buffer (10 mM, pH 8.0)); Bacillus subtilis [Potrykus 2009]
- 5.8 mM for L-glutamate (mutant R25A, in 10 mM potassium phosphate (pH 8.2) and 0.2 mM dithiothreitol); Bacillus anthracis [Mehboob 2009]
- 5.8 mM for L-glutamate (pH 8, 30°C, mutant enzyme H152Q); Limosilactobacillus fermentum [Glavas 2001]
- 5.94 mM for D-Glu; Levilactobacillus brevis [Yagasaki 1995]
- 50 mM for L-glutamate (pH 8.0, 37°C); Bacillus subtilis [Ashiuchi 1998]
- 6.1 mM for L-glutamate (recombinant RacE2 wild type enzyme, in 10 mM potassium phosphate (pH 8.2) and 0.2 mM dithiothreitol); Bacillus anthracis [Mehboob 2009]
- 6.39 mM for L-Glu; Levilactobacillus brevis [Yagasaki 1995]
- 7.2 mM for L-glutamate (mutant K29A, in 10 mM potassium phosphate (pH 8.2)and 0.2 mM dithiothreitol); Bacillus anthracis [Mehboob 2009]
- 7.36 mM for L-glutamate (deletion mutant E151T); Helicobacter pylori [Lundqvist 2007]
- 7.4 mM for L-glutamate (deletion mutant A75T); Helicobacter pylori [Lundqvist 2007]
- 8 mM for L-glutamate; Bacillus anthracis [May 2007]
- 8.6 mM for D-glutamate (mutant T76A, at 25 °C in 50 mM Tris-HCl, pH 8.0, 5 mM NAD+, 0.5 mM iodonitrotetrazolium chloride, 2.5 mM ADP, 20 units of L-glutamate dehydrogenase, 2 units of diaphorase and D-glutamate); Bacillus subtilis [Spies 2009]
- 8.8 mM for L-glutamate (mutant Q86A, in 10 mM potassium phosphate (pH 8.2) and 0.2 mM dithiothreitol); Bacillus anthracis [Mehboob 2009]
- 9.9 mM for L-glutamate (mutant Y221A, in 10 mM potassium phosphate (pH 8.2) and 0.2 mM dithiothreitol); Bacillus anthracis [Mehboob 2009]

kcat:
- mutant V149A has about a 2fold higher kcat than wild-type RacE2 (67/sec versus 38/sec). In the reverse reaction, V149A has a higher kcat than RacE2 (4.9/sec versus 1.6/sec, respectively); Bacillus anthracis [May 2007]
- 0.00034 s-1 for D-glutamate (pH 8.5, mutant enzyme D7S); Aquifex pyrophilus [Hwang 1999]
- 0.0023 s-1 for L-glutamate (pH 8.5, mutant enzyme E147N); Aquifex pyrophilus [Hwang 1999]
- 0.0047 s-1 for L-glutamate (pH 8.5, mutant enzyme E147N); Aquifex pyrophilus [Hwang 1999]
- 0.017 s-1 for L-glutamate (recombinant His-tagged enzyme, pH 8.0, 37°C); Wolbachia pipientis [Ferla 2017]
- 0.024 s-1 for L-glutamate (recombinant His-tagged enzyme, pH 8.0, 37°C, bicine buffer); Thermotoga maritima [Ferla 2017]
- 0.025 s-1 for D-glutamate (recombinant enzyme, pH 8.0, 37°C); Burkholderia cenocepacia [Israyilova 2016]
- 0.037 s-1 for L-glutamate (pH 8.5, mutant enzyme D7S); Aquifex pyrophilus [Hwang 1999]
- 0.045 s-1 for L-glutamate (pH 8, 30°C, mutant enzyme H186N); Limosilactobacillus fermentum [Glavas 2001]
- 0.056 s-1 for D-glutamate (pH 8.5, wild-type enzyme); Aquifex pyrophilus [Hwang 1999]
- 0.063 s-1 for D-glutamate (pH 8, 30°C, mutant enzyme D10N); Limosilactobacillus fermentum [Glavas 2001]
- 0.065 s-1 for D-glutamate (deletion mutant A75T); Helicobacter pylori [Lundqvist 2007]
- 0.068 s-1 for L-glutamate (pH 8, 30°C, mutant enzyme D10N); Limosilactobacillus fermentum [Glavas 2001]
- 0.08 s-1 for D-glutamate (deletion mutant E151T); Helicobacter pylori [Lundqvist 2007]
- 0.093 s-1 for D-glutamate (pH 8, 30°C, mutant enzyme H186N); Limosilactobacillus fermentum [Glavas 2001]
- 0.2 s-1 for D-glutamate; Helicobacter pylori [Lundqvist 2007]
- 0.21 s-1 for L-glutamate (pH 8.5, wild-type enzyme); Aquifex pyrophilus [Hwang 1999]
- 0.41 s-1 for D-glutamate; Enterococcus faecalis [Lundqvist 2007]
- 0.41 s-1 for L-glutamate; Escherichia coli [Lundqvist 2007]
- 0.43 s-1 for D-glutamate (mutant T76A, at 25°C in 50 mM Tris-HCl (pH 8.0), 5 mM NAD+, 0.5 mM iodonitrotetrazolium chloride, 2.5 mM ADP, 20 units of L-glutamate dehydrogenase, 2 units of diaphorase and D-glutamate); Bacillus subtilis [Spies 2009]
- 0.49 s-1 for D-glutamate; Streptococcus pyogenes [Kim 2007]
- 0.56 s-1 for D-glutamate; Staphylococcus aureus [Lundqvist 2007]
- 1 s-1 for L-glutamate (recombinant His-tagged enzyme, pH 8.0, 70°C, bicine buffer); Thermotoga maritima [Ferla 2017]
- 1.05 s-1 for L-glutamate; Helicobacter pylori [Lundqvist 2007]
- 1.3 s-1 for D-glutamate (wild type enzyme, at 25°C in 50 mM Tris-HCl, pH 8.0, 5 mM NAD+, 0.5 mM iodonitrotetrazolium chloride, 2.5 mM ADP, 20 units of L-glutamate dehydrogenase, 2 units of diaphorase and D-glutamate); Bacillus subtilis [Spies 2009]
- 1.3 s-1 for L-glutamate (wild-type enzyme, pH and temperature not specified in the publication); Bacillus subtilis [Dean 2015]
- 1.6 s-1 for D-glutamate; Bacillus anthracis [May 2007]
- 1.63 s-1 for L-glutamate; Streptococcus pyogenes [Kim 2007]
- 1.78 s-1 for L-glutamate (deletion mutant A75T); Helicobacter pylori [Lundqvist 2007]
- 1.8 s-1 for D-glutamate; Bacillus anthracis [Dodd 2007]
- 11.73 s-1 for D-glutamate; Enterococcus faecalis [Lundqvist 2007]
- 116600 s-1 for L-glutamate (recombinant wild type enzyme, in 10 mM potassium phosphate (pH 8.2) and 0.2 mM dithiothreitol); Bacillus anthracis [Mehboob 2009]
- 12 s-1 for L-glutamate; Bacillus anthracis [Dodd 2007]
- 12.16 s-1 for L-glutamate; Escherichia coli [Lundqvist 2007]
- 12.6 s-1 for D-glutamate (pH 7.6, 37°C); Mycobacterium tuberculosis [Prosser 2016]
- 13.8 s-1 for L-glutamate (His-tagged recombinant FnGR, in potassium phosphate buffer (10 mM, pH 8.0)); Fusobacterium nucleatum subsp. nucleatum [Potrykus 2009]
- 144000 s-1 for L-glutamate (mutant Q86A, in 10 mM potassium phosphate (pH 8.2) and 0.2 mM dithiothreitol); Bacillus anthracis [Mehboob 2009]
- 15 s-1 for D-glutamate; Enterococcus faecium [Lundqvist 2007]
- 15 s-1 for D-glutamate (His-tagged recombinant BsGR mutant V149A, in potassium phosphate buffer (10 mM, pH 8.0)); Bacillus subtilis [Potrykus 2009]
- 164400 s-1 for L-glutamate (mutant P99A, in 10 mM potassium phosphate (pH 8.2) and 0.2 mM dithiothreitol); Bacillus anthracis [Mehboob 2009]
- 17.4 s-1 for L-glutamate (recombinant FnGR, in potassium phosphate buffer (10 mM, pH 8.0)); Fusobacterium nucleatum subsp. nucleatum [Potrykus 2009]
- 17.7 s-1 for L-glutamate; Bacillus anthracis [May 2007]
- 18 s-1 for L-glutamate; Bacillus anthracis [Dodd 2007]
- 2 s-1 for D-glutamate; Bacillus anthracis [Dodd 2007]
- 2.26 s-1 for L-glutamate (deletion mutant E151T); Helicobacter pylori [Lundqvist 2007]
- 2.4 s-1 for L-2-aminoadipic acid (His-tagged recombinant FnGR, in potassium phosphate buffer (10 mM, pH 8.0)); Fusobacterium nucleatum subsp. nucleatum [Potrykus 2009]
- 20 s-1 for L-glutamate (pH 8, 30°C, mutant enzyme D36N); Limosilactobacillus fermentum [Glavas 2001]
- 2160 s-1 for D-glutamate (mutant Q86A, reactions are conducted at 25°C in the assay mixture that contains 5 mM NAD+, 2.5 mM ADP, 50 mM CHES buffer (pH 9.2), 0.65 mM iodonitrotetrazolium chloride, 37.5 units/ml L-glutamate dehydrogenase, 2 units/ml diaphorase, and 0.05 mM D-glutamate); Bacillus anthracis [Mehboob 2009]
- 219600 s-1 for L-glutamate (mutant K106A, in 10 mM potassium phosphate (pH 8.2) and 0.2 mM dithiothreitol); Bacillus anthracis [Mehboob 2009]
- 22 s-1 for D-glutamate (His-tagged recombinant FnGR, in potassium phosphate buffer (10 mM, pH 8.0)); Fusobacterium nucleatum subsp. nucleatum [Potrykus 2009]
- 22 s-1 for D-glutamate (pH 8, 30°C, mutant enzyme D36N and H152Q); Limosilactobacillus fermentum [Glavas 2001]
- 226.4 s-1 for L-glutamate (pH 7.6, 37°C); Mycobacterium tuberculosis [Prosser 2016]
- 25 s-1 for L-glutamate; Enterococcus faecalis [Lundqvist 2007]
- 252000 s-1 for L-glutamate (mutant Y221A, in 10 mM potassium phosphate (pH 8.2) and 0.2 mM dithiothreitol); Bacillus anthracis [Mehboob 2009]
- 26 s-1 for D-glutamate (recombinant FnGR, in potassium phosphate buffer (10 mM, pH 8.0)); Fusobacterium nucleatum subsp. nucleatum [Potrykus 2009]
- 2760 s-1 for D-glutamate (mutant Y221A, reactions are conducted at 25°C in the assay mixture that contains 5 mM NAD+, 2.5 mM ADP, 50 mM CHES buffer (pH 9.2), 0.65 mM iodonitrotetrazolium chloride, 37.5 units/ml L-glutamate dehydrogenase, 2 units/ml diaphorase, and 0.05 mM D-glutamate); Bacillus anthracis [Mehboob 2009]
- 278400 s-1 for L-glutamate (mutant R214A/K106A, in 10 mM potassium phosphate (pH 8.2) and 0.2 mM dithiothreitol); Bacillus anthracis [Mehboob 2009]
- 294000 s-1 for L-glutamate (mutant R25A, in 10 mM potassium phosphate (pH 8.2) and 0.2 mM dithiothreitol); Bacillus anthracis [Mehboob 2009]
- 3.3 s-1 for D-glutamate; Aquifex pyrophilus [Okrasa 2008]
- 3.4 s-1 for L-glutamate; Enterococcus faecium [Lundqvist 2007]
- 3.9 s-1 for D-glutamate; Bacillus anthracis [May 2007]
- 3029 s-1 for L-glutamate (pH 7.5, 37°C); Lactiplantibacillus plantarum [Boehmer 2013]
- 306000 s-1 for L-glutamate (mutant K29A, in 10 mM potassium phosphate (pH 8.2) and 0.2 mM dithiothreitol); Bacillus anthracis [Mehboob 2009]
- 355200 s-1 for L-glutamate (mutant R214A, in 10 mM potassium phosphate (pH 8.2) and 0.2 mM dithiothreitol); Bacillus anthracis [Mehboob 2009]
- 36.66 s-1 for L-glutamate; Enterococcus faecium [Lundqvist 2007]
- 38 s-1 for L-glutamate; Bacillus anthracis [May 2007]
- 38 s-1 for L-glutamate (pH 8, 30°C, mutant enzyme H152Q); Limosilactobacillus fermentum [Glavas 2001]
- 43.33 s-1 for D-glutamate; Escherichia coli [Lundqvist 2007]
- 5220 s-1 for D-glutamate (mutant K106A, reactions are conducted at 25°C in the assay mixture that contains 5 mM NAD+, 2.5 mM ADP, 50 mM CHES buffer (pH 9.2), 0.65 mM iodonitrotetrazolium chloride, 37.5 units/ml L-glutamate dehydrogenase, 2 units/ml diaphorase, and 0.05 mM D-glutamate); Bacillus anthracis [Mehboob 2009]
- 5980 s-1 for D-glutamate (pH 7.5, 37°C); Lactiplantibacillus plantarum [Boehmer 2013]
- 6.8 s-1 for L-glutamate (pH 8.0, 30°C); Bacillus subtilis [Taal 2004]
- 63 s-1 for L-glutamate (His-tagged recombinant BsGR, in potassium phosphate buffer (10 mM, pH 8.0)); Bacillus subtilis [Potrykus 2009]
- 6660 s-1 for D-glutamate (mutant R214A, reactions are conducted at 25°C in the assay mixture that contains 5 mM NAD+, 2.5 mM ADP, 50 mM CHES buffer (pH 9.2), 0.65 mM iodonitrotetrazolium chloride, 37.5 units/ml L-glutamate dehydrogenase, 2 units/ml diaphorase, and 0.05 mM D-glutamate); Bacillus anthracis [Mehboob 2009]
- 68 s-1 for D-glutamate (pH 8, 30°C, wild-type enzyme); Limosilactobacillus fermentum [Glavas 2001]
- 69 s-1 for D-Glu; Limosilactobacillus fermentum [Gallo 1993a]
- 69 s-1 for L-glutamate (pH 8, 30°C, wild-type enzyme); Limosilactobacillus fermentum [Glavas 2001]
- 7440 s-1 for D-glutamate (mutant K29A, reactions are conducted at 25°C in the assay mixture that contains 5 mM NAD+, 2.5 mM ADP, 50 mM CHES buffer (pH 9.2), 0.65 mM iodonitrotetrazolium chloride, 37.5 units/ml L-glutamate dehydrogenase, 2 units/ml diaphorase, and 0.05 mM D-glutamate); Bacillus anthracis [Mehboob 2009]
- 7560 s-1 for D-glutamate (mutant R25A, reactions are conducted at 25°C in the assay mixture that contains 5 mM NAD+, 2.5 mM ADP, 50 mM CHES buffer (pH 9.2), 0.65 mM iodonitrotetrazolium chloride, 37.5 units/ml L-glutamate dehydrogenase, 2 units/ml diaphorase, and 0.05 mM D-glutamate); Bacillus anthracis [Mehboob 2009]
- 76 s-1 for L-Glu; Limosilactobacillus fermentum [Gallo 1993a]
- 76 s-1 for L-glutamate (His-tagged recombinant BsGR mutant V149A, in potassium phosphate buffer (10 mM, pH 8.0)); Bacillus subtilis [Potrykus 2009]
- 7680 s-1 for D-glutamate (mutant P99A, reactions are conducted at 25°C in the assay mixture that contains 5 mM NAD+, 2.5 mM ADP, 50 mM CHES buffer (pH 9.2), 0.65 mM iodonitrotetrazolium chloride, 37.5 units/ml L-glutamate dehydrogenase, 2 units/ml diaphorase, and 0.05 mM D-glutamate); Bacillus anthracis [Mehboob 2009]

References:
[Soda 1991] Soda, K. PLP-dependent and independent amino acid racemase (1991), Enzymes Depend. Pyridoxal Phosphate Other Carbonyl Comp. Cofactors (Proc. Int. Symp. Vitam. B6 Carbonyl Catal. , Meeting Date 1990, Fukui T. , ed. ) Pergamon, Oxford, 8, 29-34.
[Glaser 1960] Glaser, L. Glutamic acid racemase from Lactobacillus arabinosus (1960), J. Biol. Chem., 235, 2095-2098.
[Glaser 1970] Glaser, L. Glutamic acid racemase (Lactobacillus plantarum) (1970), Methods Enzymol., 17A, 873-877.
[Nakajima 1986] Nakajima, N.; Tanizawa, K.; Tanaka, H.; Soda, K. Cloning and expression in Escherichia coli of the glutamate racemase gene from Pediococcus pentosaceus (1986), Agric. Biol. Chem., 50, 2823-2830.
[Yagasaki 1995] Yagasaki, M.; Iwata, K.; Ishino, S.; Azuma, M.; Ozaki, A. Cloning, purification, and properties of a cofactor-independent glutamate racemase from Lactobacillus brevis ATCC 8287 (1995), Biosci. Biotechnol. Biochem., 59, 610-614.
[Gallo 1993a] Gallo, K.A.; Knowles, J.R. Purification, cloning, and cofactor independence of glutamate racemase from Lactobacillus (1993), Biochemistry, 32, 3981-3990.
[Ashiuchi 1998] Ashiuchi, M.; Tani, K.; Soda, K.; Misono, H. Properties of glutamate racemase from Bacillus subtilis IFO 3336 producing poly-gamma-glutamate (1998), J. Biochem., 123, 1156-1163.
[Ho 1995] Ho, H.T.; Falk, P.J.; Ervin, K.M.; Krishnan, B.S.; Discotto, L.F.; Dougherty, T.L.; Pucci, M.J. UDP-N-acetylmuramyl-L-alanine functions as an activator in the regulation of the Escherichia coli glutamate racemase activity (1995), Biochemistry, 34, 2464-2470.
[Nakajima 1988] Nakajima, N.; Tanizawa, K.; Tanaka, H.; Soda, K. Distribution of glutamate racemase in lactic acid bacteria and further characterization of the enzyme from Pediococcus pentosaceus (1988), Agric. Biol. Chem., 52, 3099-3104.
[Glavas 2001] Glavas, S.; Tanner, M.E. Active site residues of glutamate racemase (2001), Biochemistry, 40, 6199-6204.
[Hwang 1999] Hwang, K.Y.; Cho, C.S.; Kim, S.S.; Sung, H.C.; Yu, Y.G.; Cho, Y. Structure and mechanism of glutamate racemase from Aquifex pyrophilus (1999), Nat. Struct. Biol., 6, 422-426.
[Taal 2004] Taal, M.A.; Sedelnikova, S.E.; Ruzheinikov, S.N.; Baker, P.J.; Rice, D.W. Expression, purification and preliminary X-ray analysis of crystals of Bacillus subtilis glutamate racemase (2004), Acta Crystallogr. Sect. D, 60, 2031-2034.
[Dodd 2007] Dodd, D.; Reese, J.G.; Louer, C.R.; Ballard, J.D.; Spies, M.A.; Blanke, S.R. Functional comparison of the two Bacillus anthracis glutamate racemases (2007), J. Bacteriol., 189, 5265-5275.
[May 2007] May, M.; Mehboob, S.; Mulhearn, D.C.; Wang, Z.; Yu, H.; Thatcher, G.R.; Santarsiero, B.D.; Johnson, M.E.; Mesecar, A.D. Structural and functional analysis of two glutamate racemase isozymes from Bacillus anthracis and implications for inhibitor design (2007), J. Mol. Biol., 371, 1219-1237.
[Kim 2007] Kim, K.H.; Bong, Y.J.; Park, J.K.; Shin, K.J.; Hwang, K.Y.; Kim, E.E. Structural basis for glutamate racemase inhibition (2007), J. Mol. Biol., 372, 434-443.
[Lundqvist 2007] Lundqvist, T.; Fisher, S.L.; Kern, G.; Folmer, R.H.; Xue, Y.; Newton, D.T.; Keating, T.A.; Alm, R.A.; de Jonge, B.L. Exploitation of structural and regulatory diversity in glutamate racemases (2007), Nature, 447, 817-822.
[Geng 2008] Geng, B.; Breault, G.; Comita-Prevoir, J.; Petrichko, R.; Eyermann, C.; Lundqvist, T.; Doig, P.; Gorseth, E.; Noonan, B. Exploring 9-benzyl purines as inhibitors of glutamate racemase (MurI) in Gram-positive bacteria (2008), Bioorg. Med. Chem. Lett., 18, 4368-4372.
[Breault 2008] Breault, G.A.; Comita-Prevoir, J.; Eyermann, C.J.; Geng, B.; Petrichko, R.; Doig, P.; Gorseth, E.; Noonan, B. Exploring 8-benzyl pteridine-6,7-diones as inhibitors of glutamate racemase (MurI) in gram-positive bacteria (2008), Bioorg. Med. Chem. Lett., 18, 6100-6103.
[Geng 2009] Geng, B.; Basarab, G.; Comita-Prevoir, J.; Gowravaram, M.; Hill, P.; Kiely, A.; Loch, J.; Macpherson, L.; Morningstar, M.; Mullen, G.; Osimboni, E.; Satz, A.; Eyermann, C.; Lundqvist, T. Potent and selective inhibitors of Helicobacter pylori glutamate racemase (MurI): Pyridodiazepine amines (2009), Bioorg. Med. Chem. Lett., 19, 930-936.
[Okrasa 2008] Okrasa, K.; Levy, C.; Hauer, B.; Baudendistel, N.; Leys, D.; Micklefield, J. Structure and mechanism of an unusual malonate decarboxylase and related racemases (2008), Chem. Eur. J., 14, 6609-6613.
[de Almeida Leone 2008] de Almeida Leone, P.; Carroll, A.R.; Towerzey, L.; King, G.; McArdle, B.M.; Kern, G.; Fisher, S.; Hooper, J.N.; Quinn, R.J. Exiguaquinol: a novel pentacyclic hydroquinone from Neopetrosia exigua that inhibits Helicobacter pylori MurI (2008), Org. Lett., 10, 2585-2588.
[Potrykus 2009] Potrykus, J.; Flemming, J.; Bearne, S. Kinetic characterization and quaternary structure of glutamate racemase from the periodontal anaerobe Fusobacterium nucleatum (2009), Arch. Biochem. Biophys., 491, 16-24.
[Mehboob 2009] Mehboob, S.; Guo, L.; Fu, W.; Mittal, A.; Yau, T.; Truong, K.; Johlfs, M.; Long, F.; Fung, L.; Johnson, M. Glutamate racemase dimerization inhibits dynamic conformational flexibility and reduces catalytic rates (2009), Biochemistry, 48, 7045-7055.
[Spies 2009] Spies, M.; Reese, J.; Dodd, D.; Pankow, K.; Blanke, S.; Baudry, J. Determinants of catalytic power and ligand binding in glutamate racemase (2009), J. Am. Chem. Soc., 131, 5274-5284.
[Pal 2014] Pal, M.; Bearne, S.L. Inhibition of glutamate racemase by substrate-product analogues (2014), Bioorg. Med. Chem. Lett., 24, 1432-1436.
[Boehmer 2013] Boehmer, N.; Dautel, A.; Eisele, T.; Fischer, L. Recombinant expression, purification and characterisation of the native glutamate racemase from Lactobacillus plantarum NC8 (2013), Protein Expr. Purif., 88, 54-60.
[Dean 2015] Dean, S.F.; Whalen, K.L.; Spies, M.A. Biosynthesis of a novel glutamate racemase containing a site-specific 7-hydroxycoumarin amino acid enzyme-ligand promiscuity revealed at the atomistic level (2015), ACS Cent. Sci., 1, 364-373 .
[Prosser 2016] Prosser, G.A.; Rodenburg, A.; Khoury, H.; de Chiara, C.; Howell, S.; Snijders, A.P.; de Carvalho, L.P. Glutamate racemase is the primary target of beta-chloro-D-alanine in Mycobacterium tuberculosis (2016), Antimicrob. Agents Chemother., 60, 6091-6099 .
[Malapati 2018] Malapati, P.; Krishna, V.S.; Nallangi, R.; Srilakshmi, R.R.; Sriram, D. Identification and development of benzoxazole derivatives as novel bacterial glutamate racemase inhibitors (2018), Eur. J. Med. Chem., 145, 23-34 .
[Israyilova 2016] Israyilova, A.; Buroni, S.; Forneris, F.; Scoffone, V.C.; Shixaliyev, N.Q.; Riccardi, G.; Chiarelli, L.R. Biochemical characterization of glutamate racemase - a new candidate drug target against Burkholderia cenocepacia infections (2016), PLoS ONE, 11, e0167350 .
[Ferla 2017] Ferla, M.P.; Brewster, J.L.; Hall, K.R.; Evans, G.B.; Patrick, W.M. Primordial-like enzymes from bacteria with reduced genomes (2017), Mol. Microbiol., 105, 508-524 .